Organism: Phytoplasma australiense

Sub-pathway: CTP from UDP
Step 2 of 2: CTP synthase, gene pyrG (PA0628), UniProt B1VAI9, EC 6.3.4.2
  UTP + L-glutamine + ATP + H2O = CTP + L-glutamate + ADP + phosphate + 2 H(+) [RHEA:26426]
  L-glutamine + H2O = L-glutamate + NH4(+) [RHEA:15889]
  UTP + NH4(+) + ATP = CTP + ADP + phosphate + 2 H(+) [RHEA:16597]
  Regulation: Allosterically activated by GTP, when glutamine is the substrate; GTP has no effect on the reaction when ammonia is the substrate. The allosteric effector GTP functions by stabilizing the protein conformation that binds the tetrahedral intermediate(s) formed during glutamine hydrolysis. Inhibited by the product CTP, via allosteric rather than competitive inhibition.
  Function: Catalyzes the ATP-dependent amination of UTP to CTP with either L-glutamine or ammonia as the source of nitrogen. Regulates intracellular CTP levels through interactions with the four ribonucleotide triphosphates.
  Evidence for the pathway: by sequence model

Pathway: CTP biosynthesis via de novo pathway (pyrimidine metabolism) in Phytoplasma australiense.
